Pathways of caspase-mediated apoptosis
Caspase-3 Gene Deletion Prolongs Survival in Polycystic Kidney Disease. Yunxia Tao, et al. J Am Soc Nephrol. 2008 Apr;19(4):749-755. PMC2390972, Figure 6

Pathways of caspase-mediated apoptosis. In the “mitochondrial” or “intrinsic” pathway of apoptosis, the balance of pro- and anti-apoptotic Bcl-2 family proteins determines cytochrome c release from mitochondria and activation of the “initiator” caspase-9, which in turn activates the “executioner” caspases-3 and -7. In the “death receptor” or “extrinsic” pathway of apoptosis, the binding of a ligand to its death receptor activates the “initiator” caspase-8, which in turn activates the “executioner” caspases-3 and -7. Compensatory activation of caspase-7 has been reported when caspase-3 is deficient or absent.

Candidate Homo sapiens genes, from OCR of the figure and alias matching: TNFRSF10B, FAS, TNFRSF1A, BAX, BCL2, TNFRSF10C, TNFRSF10D, TNFRSF10A, TNFRSF1B
